Terpenoid biosynthesis in Streptomyces somaliensis (strain ATCC 33201 / DSM 40738 / JCM 12659 / KCTC 9044 / NCTC 11332 / NRRL B-12077 / IP 733)

Class: Secondary metabolite biosynthesis

Member: Somaliensene A/B synthase, gene stsC (O3Q_RS0100770), UniProt P0DXD5, EC 4.2.3.216, 4.2.3.217
  (2E,6E,10E,14E)-geranylfarnesyl diphosphate => somaliensene A + diphosphate [RHEA:78279] PMID:29553734
  (2E,6E,10E,14E)-geranylfarnesyl diphosphate => (-)-somaliensene B + diphosphate [RHEA:78283] PMID:29553734
  Cofactors: Mg(2+)
  Location: Cell membrane; Multi-pass membrane protein
  Evidence for the pathway: experimental (PMID:29553734)
